Receptor: ACVR1C+TGFBR2
Organism: Homo sapiens

Ligands in cell-cell communication lists:
TGFB1 (Transforming growth factor beta-1 proprotein): listed by CellChatDB (via LIANA), CellChatDB v2, Cellinker (via LIANA), LIANA consensus; TGFb signalling; secreted signaling; PMID 27449815
TGFB2 (Transforming growth factor beta-2 proprotein): listed by CellChatDB (via LIANA), CellChatDB v2, Cellinker (via LIANA), LIANA consensus; TGFb signalling; secreted signaling; PMID 27449815
TGFB3 (Transforming growth factor beta-3 proprotein): listed by CellChatDB (via LIANA), CellChatDB v2, Cellinker (via LIANA), LIANA consensus; TGFb signalling; secreted signaling; PMID 27449815
BAMBI (BMP and activin membrane-bound inhibitor homolog): listed by OmniPath ligrecextra; inhibition